Target: S+UBA52
Organism: Homo sapiens
Identifier: complex of P0DTC2_P62987

Regulation collected from pathway and interaction resources:
1. ADRM1+PSMA1+PSMA2+PSMA3+PSMA4+PSMA5+PSMA6+PSMA7+PSMB1+PSMB2+PSMB3+PSMB4+PSMB5+PSMB6+PSMB7+PSMC1+PSMC2+PSMC3+PSMC4+PSMC5+PSMC6+PSMD1+PSMD11+PSMD12+PSMD13+PSMD14+PSMD2+PSMD3+PSMD4+PSMD6+PSMD7+PSMD8+SEM1 complex inhibits S+UBA52 [SIGNOR; PMID 15571818]